Pathway figure: Innate immune signaling pathways sensing SARS-CoV-2
Paper: SARS-CoV-2 infection and the antiviral innate immune response. Hui Yang, et al. J Mol Cell Biol. 2020 Dec 30 ;12(12):963-967. PMC7798998, F2
Text mining of the figure suggests these Homo sapiens genes: CGAS, TLR3, TLR7, TLR8, MAVS, MYD88

Caption: The innate immune signaling pathways sensing SARS-CoV-2. SARS-CoV-2 could be detected by RLR and TLR pathways, and cGAS pathway might also be involved, resulting in the activation of innate immune responses.
